Neuraminidase (gene NA, UniProt Q6XTN2, HMDBP14281)

Organism: Influenza A virus (A/England/878/1969(H3N2))
EC: 3.2.1.18
Specific function: Catalyzes the removal of terminal sialic acid residues from viral and cellular glycoconjugates. Cleaves off the terminal sialic acids on the glycosylated HA during virus budding to facilitate virus release. Additionally helps virus spread through the circulation by further removing sialic acids from the cell surface. These cleavages prevent self-aggregation and ensure the efficient spread of the progeny virus from cell to cell. Otherwise, infection would be limited to one round of replication. Described as a receptor-destroying enzyme because it cleaves a terminal sialic acid from the cellular receptors. May facilitate viral invasion of the upper airways by cleaving the sialic acid moieties on the mucin of the airway epithelial cells. Likely to plays a role in the budding process through its association with lipid rafts during intracellular transport. May additionally display a raft-association independent effect on budding. Plays a role in the determination of host range restriction on replication and virulence. Sialidase activity in late endosome/lysosome traffic seems to enhance virus replication.
Domains: Neur (PF00064)

Gene Ontology
Biological process: carbohydrate metabolic process; viral budding from plasma membrane
Cellular component: virion membrane; integral to membrane; host cell plasma membrane
Molecular function: exo-alpha-(2->8)-sialidase activity; exo-alpha-(2->6)-sialidase activity; exo-alpha-(2->3)-sialidase activity; metal ion binding

References
PMID 15380362, PMID 16192481, PMID 15567494, PMID 15744059